# CETN2
Organism: Homo sapiens
Identifier: P41208
Protein name: Centrin-2

Regulation collected from pathway and interaction resources:
CCP110 (Centriolar coiled-coil protein of 110 kDa) activates CETN2 [HINT, IntAct, SIGNOR, SPIKE, Wang; PMID 16760425, 35709258]
CSNK2A1 (Casein kinase II subunit alpha) acts on CETN2 [PhosphoSite; PMID 23844208, 24918055]
AURKA (Aurora kinase A) activates CETN2 [PhosphoSite, SIGNOR, Sparser, iPTMnet, phosphoELM; PMID 21731694]
PCM1 (Pericentriolar material 1 protein) activates CETN2 [SIGNOR, Wang; PMID 12403812]
PPM1B (Protein phosphatase 1B) acts on CETN2 [DEPOD; PMID 22820751]
Signalling regulators without a cited paper, each acts on CETN2: PRKACA [PhosphoSite, Wang, iPTMnet, phosphoELM]; PRKX, PRKY [PhosphoSite, phosphoELM]
FOXJ1 (Forkhead box protein J1) induces transcription of CETN2 [SIGNOR; PMID 23822649]
Phosphorylation at Thr138 by CSNK2A1 [PhosphoSite]
Phosphorylation at Ser158 by CSNK2A1 [PhosphoSite]
Phosphorylation at Ser170 by AURKA [PhosphoSite, SIGNOR, Sparser, phosphoELM; PMID 21731694]; PRKACA [PhosphoSite, phosphoELM]; PRKX [PhosphoSite, phosphoELM]; PRKY [PhosphoSite, phosphoELM]
Binding partners, no direction known: POC5 [HINT, HuRI, IntAct; PMID 33961781, 35271311, 35709258, 25416956, 29892012, 31515488, 32296183]; RAD23B [SPIKE; PMID 11279143, 16713569]; SFI1 [BioGRID, HINT, HPRD, IntAct, Lit-BM-17, SPIKE, Wang; PMID 14504268, 16956364, 19857500, 35271311, 16189514]; SGSM1 [HINT, HuRI, IntAct; PMID 33961781, 35271311, 25416956, 32296183]; USP44 [HINT, IntAct; PMID 19615732, 33961781, 28514442]; XPC [HINT, HPRD, IntAct, LMPID, SPIKE; PMID 11279143, 16533048, 16627479, 17897675, 21962512, 33961781, 34591612, 34591642, 35271311, 37076618]

Intercellular roles and location: intracellular